lhx3 (ZFIN:ZDB-GENE-980526-131)
Organism: Danio rerio
Type: Gene Ontology causal activity model

Annotated activities:
- lhx3 acts causally upstream of or within ventral spinal cord interneuron specification [PMID 25231761]